Glycan: UDP-N-acetyl-D-glucosamine
KEGG glycan G10610
Also called: UDP-N-acetylglucosamine; (UDP-GlcNAc)1

Properties
* Composition: (UDP-GlcNAc)1

Pathways
* Teichoic acid biosynthesis (map00552)
* Glycosylphosphatidylinositol (GPI)-anchor biosynthesis (map00563)
* Arabinogalactan biosynthesis - Mycobacterium (map00572)

Modules
* Galactofuranan biosynthesis, decaprenyl phosphate + UDP-GlcNAc (+ dTDP-Rha/UDP-Galf) => GL-5 (M00888)

Networks
* GPI-anchor biosynthesis (nt06018)

Comment
* Same as: C00043
